microRNA: mmu-miR-544-3p
Species: Mus musculus
Database: miRTarBase
Content: experimentally tested microRNA to target interactions; genes are those of the organism named

Weak evidence from HITS-CLIP, PMID 21258322 (3):
- Ccdc85b (coiled-coil domain containing 85B)
- Dcun1d3 (defective in cullin neddylation 1 domain containing 3)
- Rmp64 (ribonuclease MRP subunit p64)

Weak evidence from HITS-CLIP, PMID 23142080 (6):
- B2m (beta-2 microglobulin)
- Bcas2 (BCAS2 pre-mRNA processing factor)
- Chml (choroideremia-like)
- Dusp8 (dual specificity phosphatase 8)
- Hnf1a (HNF1 homeobox A)
- Tgm5 (transglutaminase 5)

Weak evidence from HITS-CLIP, PMID 23597149 (1):
Prkce

Weak evidence from HITS-CLIP, PMID 25083871 (1):
- Cdh20 (cadherin 20)
